Luminespib (USAN/INN)
KEGG drug D10646

Properties
* Formula: C26H31N3O5
* Exact mass: 465.2264
* Mol weight: 465.54

Efficacy
* Antineoplastic, Hsp 90 inhibitor

Targets
* HSP90

Pathways of the targets
* PI3K-Akt signaling pathway (hsa04151)
* Estrogen signaling pathway (hsa04915)

Classification
* Target-based classification of drugs > Not elsewhere classified > Genetic information processing > Chaperone and folding catalyst > HSP90

Comment
* Chemical structure group: DG01842

Cross-references
* CAS: 747412-49-3
* PubChem: 254741607
* PDB-CCD: 2GJ[PDBj]
